Pathway figure: Predicted upstream regulators inhibited in DA rats but activated in congenics
Paper: Analyses of synovial tissues from arthritic and protected congenic rat strains reveal a new core set of genes associated with disease severity. Max Brenner, et al. Physiol Genomics. 2013 Nov 15;45(22):1109-1122. PMC3841791, Fig. 9
Possible Homo sapiens genes, matched automatically to the figure's text: LIPE, NR1H3, PPARG, CEBPB, FOSL1, CEBPA, CREB1, FOXO1, CTNNB1, RELA, JUN, SP1, TP53, CDKN1A, E2F1, NFKBIA, MYC, EGR1, RB1, SMAD3, AGTR1, FGF2, ESR1, RUNX2

Caption: Predicted upstream regulators inhibited in DA rats but activated in congenics. LIPE and LXR pathway (A), p53 (TP53) (B), and Agtr2 (valsartan) (C) blockade were considered as activated in congenics but inhibited in DA, suggesting that increased LXR and p53 expression and activity and reduced Agtr2 activity in congenics are important to maintaining an inflammation-free synovial tissue. Orange lines with arrows indicate effect that increases expression or activity, while blue lines with vertical dash indicate an effect that decreases expression or activity. Green line and a combination of arrow plus dash indicate mixed activity or activity that, based on the literature, varies according to experimental conditions.
